Regulon: SmoR regulon
Organism: Oceanicola granulosus HTCC2516
Source: RegPrecise 3
Regulator type: Transcription factor
Size: 2 genes in 2 operons
Method: comparative genomics reconstruction; positions are relative to the first gene's start codon
Biological process: Sorbitol utilization; Mannitol utilization
Effector: Sorbitol
Regulator family: LacI
Regulator locus tag: OG2516_17895
Regulog: SmoR - Rhodobacterales

Regulated operons:
Operon smoE
  Site: AACTGAACACGCGTAAAAAC at -41 (score 4.3)
  smoE (OG2516_17900): Various polyols ABC transporter, substrate-binding protein
Operon smoR
  Site: ATGTTGACGCACGTCAAAAA at -103 (score 4.9)
  smoR (OG2516_17895): Transcriptional regulator for sorbitol and mannitol utilization, LacI family
